Relations between molecules in a Homo sapiens pathway from Biofactoid.
Pathway Commons derived these pairs by rule from the database's reactions. Any PMIDs belong to those reactions, and may not test the pair.

- SENP3 changes the state of FIS1.

Genes (2): FIS1, SENP3

Pathway: The SUMO protease SENP3 regulates mitochondrial autophagy mediated by Fis1.